EC 1.2.1.7: benzaldehyde dehydrogenase (NADP+) (BRENDA)
Reaction: benzaldehyde + NADP+ + H2O = benzoate + NADPH + H+
Class: Oxidoreductases > Acting on the aldehyde or oxo group of donors > With NAD+ or NADP+ as acceptor
Synonyms: 4-hydroxy benzaldehyde dehydrogenase, 4-hydroxybenzaldehyde dehydrogenase, mdlD, More, NAD(P)-dependent benzaldehyde dehydrogenase, NADP-linked benzaldehyde dehydrogenase, PpBADH
KEGG pathways: Aminobenzoate degradation; Microbial metabolism in diverse environments
MetaCyc pathways: 2,5-xylenol and 3,5-xylenol degradation; 4-coumarate degradation (aerobic); 4-coumarate degradation (anaerobic); 4-hydroxymandelate degradation; 4-methylphenol degradation to protocatechuate; m-cresol degradation; mandelate degradation I; pinoresinol degradation; trans-caffeate degradation (aerobic); vanillin and vanillate degradation I; vanillin and vanillate degradation II
BRENDA pathways: 4-hydroxymandelate degradation; aerobic toluene degradation

Protein in Pseudomonas putida: studied in [Van den Tweel 1986, Tsou 1990, Harayama 1989, Shaw 1988, Keil 1987, Bhat 1976]; MT53 [Chalmers 1990]; mdlD (Q84DC3) [Zahniser 2017]
Reaction and mechanism in Pseudomonas putida: benzaldehyde + NADP+ + H2O = benzoate + NADPH + H+ (inducible by mandelic acid) [Bhat 1976]
Natural substrates and products in Pseudomonas putida: benzaldehyde + NADP+ + H2O -> benzoate + NADPH (metabolic pathway of phenylglycine) [Van den Tweel 1986]; benzaldehyde + NADP+ + H2O -> benzoate + NADPH [Tsou 1990, Harayama 1989, Shaw 1988, Keil 1987]; benzaldehyde + NADP+ + H2O => benzoate + NADPH (Pseudomonas enzyme on plasmid also active with NAD+, see also EC 1.2.1.28) [Chalmers 1990]; 4-hydroxybenzaldehyde + NADP+ + H2O -> 4-hydroxybenzoate + NADPH + H+ [Bhat 1976]; benzaldehyde + NADP+ + H2O -> benzoate + NADPH (metabolic pathway of mandelic acid) [Bhat 1976]; benzaldehyde + H2O + NADP+ -> benzoate + NADPH + 2 H+ [Zahniser 2017]
Substrates and products in Pseudomonas putida: benzaldehyde + NADP+ + H2O -> benzoate + NADPH [Van den Tweel 1986, Bhat 1976]; 4-chlorobenzaldehyde + H2O + NADP+ -> 4-chlorobenzoate + NADPH + 2 H+ [Zahniser 2017]; 4-methoxybenzaldehyde + H2O + NADP+ -> 4-methoxybenzoate + NADPH + 2 H+ [Zahniser 2017]; 4-nitrobenzaldehyde + H2O + NADP+ -> 4-nitrobenzoate + NADPH + 2 H+ [Zahniser 2017]; specificity data for PpBADH shows that long chain aliphatics containing 5-8 carbons have about twice the relative rate of reactivity than benzaldehyde. As the chain length decreases, the activity declines quickly, with less than 0.1% activity being observed with acetaldehyde. Structure-function analysis [Zahniser 2017]
Cofactors in Pseudomonas putida: NADP+ [Van den Tweel 1986, Tsou 1990, Chalmers 1990, Harayama 1989, Shaw 1988, Keil 1987, Bhat 1976, Zahniser 2017]; NAD+ (enzyme on Pseudomonas plasmid) [Chalmers 1990]; PpBADH is able to utilize both NAD+ and NADP+, selective mechanism, overview [Zahniser 2017]
Metals and ions in Pseudomonas putida: K+ (or NH4+ or Rb+ required for maximal activity) [Chalmers 1990]; Rb+ (or K+ or NH4+ required for maximal activity) [Chalmers 1990]
Activators (+) in Pseudomonas putida: NH4+ (or K+ or Rb+ required for maximal activity) [Chalmers 1990]
Specific activity in Pseudomonas putida: 0.28 µmol/min/mg (cells grown on D-phenylglycine) [Van den Tweel 1986]; 0.3 µmol/min/mg (cells grown on L-phenylglycine) [Van den Tweel 1986]; 60.2 µmol/min/mg [Chalmers 1990]; 0.0086 µmol/min/mg (4-hydroxybenzaldehyde and also benzaldehyde) [Bhat 1976]
Function in Pseudomonas putida: evolution (benzaldehyde dehydrogenase from Pseudomonas putida (PpBADH) belongs to the Class 3 aldehyde dehydrogenase (ALDH) family. The Class 3 ALDHs are unusual in that they are generally dimeric (rather than tetrameric), relatively non-specific and utilize both NAD+ and NADP+. The pattern of cofactor binding for the rat Class 3 ALDH differs from that of PpBADH and other ALDHs) [Zahniser 2017]; metabolism (benzaldehyde dehydrogenase (PpBADH) is the terminal enzyme in the mandelamide/mandelate pathway of Pseudomonas putida strain ATCC 12633, it catalyzes the conversion of benzaldehyde to benzoic acid with the concomitant reduction of NAD+ (EC 1.2.1.28) or NADP+ (EC 1.2.1.7) to NADH or NADPH, respectively. Benzoic acid subsequently enters the beta-oxoadipate pathway and the citric acid cycle) [Zahniser 2017]; two conserved glutamates, at positions 215 and 337, act as the general base necessary to hydrolyze the thioacyl intermediate, structure-activity relationship, mechanism, overview. Glu215 is the likely candidate for PpBADH, a result more typical of the Class 1 and 2 ALDH families. Hydride transfer is not rate limiting, lending further credence to the suggestion that PpBADH is more similar to the Class 1 and 2 ALDHs than it is to other Class 3 ALDHs. Structure comparisons [Zahniser 2017]
Variants in Pseudomonas putida: random mutagenesis of plasmid encoded benzaldehyde dehydrogenase gene xylC, expression in Escherichia coli [Harayama 1989]; E215D (site-directed mutagenesis, the mutant shows reduced activity compared to wild-type) [Zahniser 2017]; E215L (site-directed mutagenesis, inactive mutant) [Zahniser 2017]; E215Q (site-directed mutagenesis, inactive mutant) [Zahniser 2017]; E337D (site-directed mutagenesis, the mutant shows reduced activity compared to wild-type) [Zahniser 2017]; E337L (site-directed mutagenesis, the mutant shows reduced activity compared to wild-type) [Zahniser 2017]; E337Q (site-directed mutagenesis, the mutant shows reduced activity compared to wild-type) [Zahniser 2017]
Subunits in Pseudomonas putida: tetramer (4 * 56300, SDS-PAGE) [Chalmers 1990]; ? x 57000, sequence determination [Harayama 1989]
Molecular weight in Pseudomonas putida: 56300 Da (4 * 56300, SDS-PAGE) [Chalmers 1990]; 122000 Da (gel filtration) [Chalmers 1990]
pH optimum in Pseudomonas putida: 9.3 [Chalmers 1990]; 8.8 [Bhat 1976]; 8.5 (assay at) [Zahniser 2017]
Temperature optimum in Pseudomonas putida: 30 °C (assay at) [Zahniser 2017]
Thermal stability in Pseudomonas putida: heat-labile [Tsou 1990, Bhat 1976]
Crystal structure in Pseudomonas putida: purified recombinant enzyme in complex with NADP+ and NADP+/benzoate, sitting drop vapour diffusion method, mixing of 10 mg/ml protein in 100 mM HEPES, 100 mM KCl, 2 mM DTT, 2 mM NADP+, pH 7.5, and 1 mM benzoate (for the complex cyrstals), with crystallization solution containing 2.0 M ammonium sulfate and 5% v/v isopropanol, 5-7 days, X-ray diffraction structure determination and analysis at 2.28 A resolution [Zahniser 2017]
Cloning in Pseudomonas putida: expression in Escherichia coli K12 derivatives [Harayama 1989]; restriction mapping of native plasmids, subcloning of the operon in Escherichia coli and Pseudomonas sp. [Shaw 1988, Keil 1987]; gene mdlD, recombinant epression of His-tagged enzyme in Escherichia coli strain BL21(DE3) [Zahniser 2017]
Purification in Pseudomonas putida: partially [Bhat 1976]; recombinant His-tagged enzyme from Escherichia coli strain BL21(DE3) by nickel affinity chromatography and gel filtration [Zahniser 2017]
Names used in Pseudomonas putida: 4-hydroxybenzaldehyde dehydrogenase [Bhat 1976]; mdlD [Zahniser 2017]; see also EC 1.2.1.28 [Zahniser 2017]; NAD(P)-dependent benzaldehyde dehydrogenase [Zahniser 2017]; PpBADH [Zahniser 2017]

Protein in Acinetobacter baylyi: studied in [Gosling 2008]
Substrates and products in Acinetobacter baylyi: 2,4-dihydroxybenzaldehyde + NAD+ + H2O -> 2,4-dihydroxybenzoate + NADH + H+ [Gosling 2008]; 3,4-dihydroxybenzaldehyde + NAD+ + H2O -> 3,4-dihydroxybenzoate + NADH + H+ [Gosling 2008]; 3-hydroxy-4-methoxybenzaldehyde + NAD+ + H2O -> 3-hydroxy-4-methoxybenzoate + NADH + H+ [Gosling 2008]; 3-hydroxybenzaldehyde + NAD+ + H2O -> 3-hydroxybenzoate + NADH + H+ [Gosling 2008]; 3-methoxybenzaldehyde + NAD+ + H2O -> 3-methoxybenzoate + NADH + H+ [Gosling 2008]; 4-hydroxy-3-methoxybenzaldehyde + NAD+ + H2O -> 4-hydroxy-3-methoxybenzoate + NADH + H+ [Gosling 2008]; 4-hydroxybenzaldehyde + NAD+ + H2O -> 4-hydroxybenzoate + NADH + H+ [Gosling 2008]; benzaldehyde + NAD+ + H2O -> benzoate + NADH + H+ [Gosling 2008]
Cofactors in Acinetobacter baylyi: NAD+ [Gosling 2008]
Activators (+) in Acinetobacter baylyi: K+ (125 mM KCl, 1.5 fold increase in activity) [Gosling 2008]; Na+ (125 mM NaCl, 1.5 fold increase in activity) [Gosling 2008]
KM in Acinetobacter baylyi: 0.006 mM for 4-hydroxybenzaldehyde (apparent KM) [Gosling 2008]; 0.029 mM for benzaldehyde (apparent KM) [Gosling 2008]; 0.037 mM for 3,4-Dihydroxybenzaldehyde (apparent KM) [Gosling 2008]; 0.044 mM for 4-hydroxy-3-methoxybenzaldehyde (apparent KM) [Gosling 2008]; 0.6 mM for NAD+ (apparent KM) [Gosling 2008]
kcat in Acinetobacter baylyi: 4 s-1 for 4-hydroxybenzaldehyde (apparent Kcat) [Gosling 2008]; 4.6 s-1 for benzaldehyde (apparent Kcat) [Gosling 2008]; 14 s-1 for NAD+ (apparent Kcat) [Gosling 2008]; 18 s-1 for 4-hydroxy-3-methoxybenzaldehyde (apparent Kcat) [Gosling 2008]; 25 s-1 for 3,4-Dihydroxybenzaldehyde (apparent Kcat) [Gosling 2008]
Specific activity in Acinetobacter baylyi: 3.2 µmol/min/mg (clarified lysate, total activity 37 U, protein concentration 5.77 mg/ml) [Gosling 2008]; 22 µmol/min/mg (IMAC eluted 4-hydroxy benzaldehyde dehydrogenase, total activity 35 Units, protein concentration 0.27 mg/ml) [Gosling 2008]
Subunits in Acinetobacter baylyi: homodimer (2 * 55000) [Gosling 2008]
Molecular weight in Acinetobacter baylyi: 55000 Da (determined by SDS-PAGE) [Gosling 2008]; 116000 Da (determined by gel filtration) [Gosling 2008]
pH optimum in Acinetobacter baylyi: 9.3 [Gosling 2008]
pH range in Acinetobacter baylyi: 6.9-10.7 (the activities measured at pH 6.85 and 10.7 are approximately 30% of the activity measured at pH 9.3) [Gosling 2008]
Temperature optimum in Acinetobacter baylyi: 21 °C (activity assay) [Gosling 2008]
Temperature range in Acinetobacter baylyi: 21-45 °C (21°C 100%, 37°C 90%, 45°C 75% activity) [Gosling 2008]
pI in Acinetobacter baylyi: 5.6 (determined by isoelectric focusing electrophoresis) [Gosling 2008]; 5.8 (predicted from the amino acid sequence) [Gosling 2008]
Cloning in Acinetobacter baylyi: into the vector pET-Duet1 for expression in Escherichia coli BL21DE3 cells [Gosling 2008]
Purification in Acinetobacter baylyi: on a His-Trap FF IMAC column [Gosling 2008]
Names used in Acinetobacter baylyi: 4-hydroxy benzaldehyde dehydrogenase [Gosling 2008]

Protein in Pseudomonas fluorescens: studied in [Stachow 1967]
Natural substrates and products in Pseudomonas fluorescens: 4-hydroxybenzaldehyde + NADP+ + H2O -> 4-hydroxybenzoate + NADPH + H+ [Stachow 1967]; benzaldehyde + NADP+ + H2O -> benzoate + NADPH [Stachow 1967]
Substrates and products in Pseudomonas fluorescens: isovanillin + NADP+ + H2O -> 3-hydroxy-4-methoxybenzoate + NADPH [Stachow 1967]; salicylaldehyde + NADP+ + H2O -> salicylic acid + NADPH [Stachow 1967]
Cofactors in Pseudomonas fluorescens: NADP+ [Stachow 1967]
Metals and ions in Pseudomonas fluorescens: K+ (or NH4+ or Rb+ required for maximal activity) [Stachow 1967]; Rb+ (or K+ or NH4+ required for maximal activity) [Stachow 1967]
Activators (+) in Pseudomonas fluorescens: NH4+ (or K+ or Rb+ required for maximal activity) [Stachow 1967]
Inhibitors (-) in Pseudomonas fluorescens: N-ethylmaleimide [Stachow 1967]; p-hydroxymercuribenzoate [Stachow 1967]; Zn2+ [Stachow 1967]
KM in Pseudomonas fluorescens: 0.0002 mM for benzaldehyde [Stachow 1967]; 0.037 mM for NADP+ [Stachow 1967]
Specific activity in Pseudomonas fluorescens: 2.14 µmol/min/mg [Stachow 1967]
Molecular weight in Pseudomonas fluorescens: 200000 Da (sucrose density gradient centrifugation) [Stachow 1967]
pH optimum in Pseudomonas fluorescens: 8.5 [Stachow 1967]
Thermal stability in Pseudomonas fluorescens: heat-labile [Stachow 1967]; 50 °C (inactivation after 5 min) [Stachow 1967]
Storage in Pseudomonas fluorescens: -17°C, pH 7.2, 10 mM dithiothreitol, several months [Stachow 1967]

Protein in Thauera sp.: strain K172, formerly Pseudomonas strain K172 [Biergert 1995]
Natural substrates and products in Thauera sp.: benzaldehyde + NADP+ + H2O -> benzoate + NADPH [Biergert 1995]
Cofactors in Thauera sp.: NADP+ [Biergert 1995]
Specific activity in Thauera sp.: 0.034 µmol/min/mg (cells grown on benzoate) [Biergert 1995]; 0.065 µmol/min/mg (cells grown on benzyl alcohol) [Biergert 1995]; 0.091 µmol/min/mg (cells grown on toluene) [Biergert 1995]; 0.132 µmol/min/mg (cells grown on benzaldehyde) [Biergert 1995]

Protein in Pseudomonas sp.: studied in [Altenschmidt 1991]
Natural substrates and products in Pseudomonas sp.: benzaldehyde + NADP+ + H2O -> benzoate + NADPH [Altenschmidt 1991]
Cofactors in Pseudomonas sp.: NADP+ [Altenschmidt 1991]
KM in Pseudomonas sp.: 0.1 mM for benzaldehyde [Altenschmidt 1991]; 0.13 mM for NADP+ [Altenschmidt 1991]
pH optimum in Pseudomonas sp.: 8.7 [Altenschmidt 1991]

Protein in Platichthys flesus: flounder [Kohler 1998]
Reaction and mechanism in Platichthys flesus: benzaldehyde + NADP+ + H2O = benzoate + NADPH + H+ (inducible by xenobiotics, like DDT and TCDD) [Kohler 1998]
Natural substrates and products in Platichthys flesus: benzaldehyde + NADP+ + H2O -> benzoate + NADPH [Kohler 1998]
Cofactors in Platichthys flesus: NADP+ [Kohler 1998]
Inhibitors (-) in Platichthys flesus: Disulfiram [Kohler 1998]
Source tissue in Platichthys flesus: liver [Kohler 1998]

Protein in Rattus norvegicus: studied in [Kohler 1998]
Reaction and mechanism in Rattus norvegicus: benzaldehyde + NADP+ + H2O = benzoate + NADPH + H+ (inducible by xenobiotics, like DDT and TCDD) [Kohler 1998]
Natural substrates and products in Rattus norvegicus: benzaldehyde + NADP+ + H2O -> benzoate + NADPH [Kohler 1998]
Cofactors in Rattus norvegicus: NADP+ [Kohler 1998]
Inhibitors (-) in Rattus norvegicus: Disulfiram [Kohler 1998]
Source tissue in Rattus norvegicus: liver (early eosinophilic focus, basophilic adenoma and hepatocellular carcinom) [Kohler 1998]

Protein in Pseudomonas putida ATCC 12633: mdlD (Q84DC3) [Zahniser 2017]
Natural substrates and products in Pseudomonas putida ATCC 12633: benzaldehyde + H2O + NADP+ -> benzoate + NADPH + 2 H+ [Zahniser 2017]
Substrates and products in Pseudomonas putida ATCC 12633: 4-chlorobenzaldehyde + H2O + NADP+ -> 4-chlorobenzoate + NADPH + 2 H+ [Zahniser 2017]; 4-methoxybenzaldehyde + H2O + NADP+ -> 4-methoxybenzoate + NADPH + 2 H+ [Zahniser 2017]; 4-nitrobenzaldehyde + H2O + NADP+ -> 4-nitrobenzoate + NADPH + 2 H+ [Zahniser 2017]; specificity data for PpBADH shows that long chain aliphatics containing 5-8 carbons have about twice the relative rate of reactivity than benzaldehyde. As the chain length decreases, the activity declines quickly, with less than 0.1% activity being observed with acetaldehyde. Structure-function analysis [Zahniser 2017]

Natural substrates and products in Pseudomonas putida LW-4: benzaldehyde + NADP+ + H2O -> benzoate + NADPH (metabolic pathway of phenylglycine) [Van den Tweel 1986]
Substrates and products in Pseudomonas putida LW-4: benzaldehyde + NADP+ + H2O -> benzoate + NADPH [Van den Tweel 1986]

Protein in Pseudomonas putida MT53: MT53 [Chalmers 1990]
Natural substrates and products in Pseudomonas putida MT53: benzaldehyde + NADP+ + H2O => benzoate + NADPH (Pseudomonas enzyme on plasmid also active with NAD+, see also EC 1.2.1.28) [Chalmers 1990]

References:
[Van den Tweel 1986] Van den Tweel, W.J.J.; Smits, J.P.; de Bont, J.A.M. Microbial metabolism of D- and L-phenylglycine by Pseudomonas putida LW-4 (1986), Arch. Microbiol., 144, 169-174.
[Tsou 1990] Tsou, A.Y.; Ransom, S.C.; Gerlt, J.A.; Buechter, D.D.; Babbitt, P.C.; Kenyon, G.L. Mandelate pathway of Pseudomonas putida: sequence relationships involving mandelate racemase, (S)-mandelate dehydrogenase, and benzoylformate decarboxylase and expression of benzoylformate decarboxylase in Escherichia coli (1990), Biochemistry, 29, 9856-9862.
[Altenschmidt 1991] Altenschmidt, U.; Fuchs, G. Anaerobic degradation of toluene in denitrifying Pseudomonas sp.: indication for toluene methylhydroxylation and benzoyl-CoA as central aromatic intermediate (1991), Arch. Microbiol., 156, 152-158.
[Chalmers 1990] Chalmers, R.M.; Scott, A.J.; Fewson, C.A. Purification of the benzyl alcohol dehydrogenase and benzaldehyde dehydrogenase encoded by the TOL plasmid pWW53 of Pseudomonas putida MT53 and their preliminary comparison with benzyl alcohol dehydrogenase and benzaldehyde dehydrogenases I and II from Acinetobacter calcoaceticus (1990), J. Gen. Microbiol., 136, 637-643.
[Harayama 1989] Harayama, S.; Rekik, M.; Wubbolts, M.; Rose, K.; Leppik, R.A.; Timmis, K.N. Characterization of five genes in the upper-pathway operon of TOL plasmid pWW0 from Pseudomonas putida and identification of the gene products (1989), J. Bacteriol., 171, 5048-5055.
[Shaw 1988] Shaw, L.E.; Williams, P.A. Physical and functional mapping of two cointegrate plasmids derived from RP4 and TOL plasmid pDK1 (1988), J. Gen. Microbiol., 134, 2463-2474.
[Keil 1987] Keil, H.; Saint, C.M.; Williams, P.A. Gene organization of the first catabolic operon of TOL plasmid pWW53: production of indigo by the xylA gene product (1987), J. Bacteriol., 169, 764-770.
[Bhat 1976] Bhat, S.G.; Vaidyanathan, C.S. Involvement of 4-hydroxymandelic acid in the degradation of mandelic acid by Pseudomonas convexa (1976), J. Bacteriol., 127, 1108-1118.
[Stachow 1967] Stachow, C.S.; Stevenson, I.L.; Day, D. Purification and properties of nicotinamide adenine dinucleotide phosphate-specific benzaldehyde dehydrogenase from Pseudomonas (1967), J. Biol. Chem., 242, 5294-5300.
[Kohler 1998] Kohler, A.; Broeg, K.; Bahns, S. Localization of a tumor-associated phenotype of benzaldehyde dehydrogenase in liver carcinogenesis of flounder by quantitative histochemistry (1998), Mar. Environ. Res., 46, 185-189.
[Biergert 1995] Biergert, T.; Fuchs, G. Anaerobic oxidation of toluene (analogues) to benzoate (analogues) by whole cells and by cell extracts of a denitrifying Thauera sp. (1995), Arch. Microbiol., 163, 407-417.
[Gosling 2008] Gosling, A.; Zachariou, M.; Straffon, M. Purification and characterisation of a 4-hydroxy benzaldehyde dehydrogenase cloned from Acinetobacter baylyi (2008), Enzyme Microb. Technol., 43, 417-422.
[Zahniser 2017] Zahniser, M.P.D.; Prasad, S.; Kneen, M.M.; Kreinbring, C.A.; Petsko, G.A.; Ringe, D.; McLeish, M.J. Structure and mechanism of benzaldehyde dehydrogenase from Pseudomonas putida ATCC 12633, a member of the Class 3 aldehyde dehydrogenase superfamily (2017), Protein Eng. Des. Sel., 30, 271-278 .